Arsenic Trioxide (part 17 of 26)
Homo sapiens, Comparative Toxicogenomics Database, MeSH D000077237

- [Bortezomib co-treated with Arsenic Trioxide] results in increased apoptotic process, in Blood, Cell Line, Tumor (PMID 24377552)
- Bortezomib inhibits the reaction [Arsenic Trioxide results in increased apoptotic process], in Bone Marrow, Myeloid Cells, Cell Line, Tumor (PMID 19457607)
- Bortezomib promotes the reaction [Arsenic Trioxide results in increased apoptotic process], in B-Lymphocytes, Cell Line, Tumor (PMID 18718063)
- Bortezomib promotes the reaction [Arsenic Trioxide results in increased apoptotic process], in HL-60 Cells (PMID 17666343, 20471514)
- bryostatin 1 inhibits the reaction [Arsenic Trioxide results in increased apoptotic process], in U937 Cells (PMID 14610070)
- bryostatin 1 promotes the reaction [Arsenic Trioxide results in increased apoptotic process], in U937 Cells (PMID 14610070)
- buthionine analog promotes the reaction [Arsenic Trioxide results in increased apoptotic process], in T-Lymphocytes, Cell Line, Tumor (PMID 12750841)
- Buthionine Sulfoximine promotes the reaction [Arsenic Trioxide results in increased apoptotic process], in U937 Cells (PMID 14610070)
- Buthionine Sulfoximine promotes the reaction [Arsenic Trioxide results in increased apoptotic process], in Blood, Cell Line, Tumor (PMID 11779429)
- Buthionine Sulfoximine promotes the reaction [Arsenic Trioxide results in increased apoptotic process], in Myeloid Cells, Cell Line, Tumor (PMID 11783079)
- Buthionine Sulfoximine promotes the reaction [Arsenic Trioxide results in increased apoptotic process], in Bone Marrow, Myeloid Cells, Cell Line, Tumor (PMID 12750708)
- Buthionine Sulfoximine promotes the reaction [Arsenic Trioxide results in increased apoptotic process], in Lymphoid Tissue, Cell Line (PMID 20408844)
- Butyrates inhibits the reaction [Arsenic Trioxide results in increased apoptotic process], in U937 Cells (PMID 14610070)
- CAB39L protein alternative form inhibits the reaction [Arsenic Trioxide results in increased apoptotic process], in HeLa Cells (PMID 29059232)
- [Calcitriol co-treated with Arsenic Trioxide] results in increased apoptotic process, in K562 Cells (PMID 34025784)
- Calcitriol inhibits the reaction [Arsenic Trioxide results in increased apoptotic process], in U937 Cells (PMID 14610070)
- Calcitriol inhibits the reaction [Arsenic Trioxide results in increased apoptotic process], in Myeloid Cells, Cell Line, Tumor (PMID 20039766)
- Caspase Inhibitors inhibits the reaction [Arsenic Trioxide results in increased apoptotic process], in Bone Marrow, Myeloid Cells, Cell Line, Tumor (PMID 10373566)
- CAT mutant form promotes the reaction [Arsenic Trioxide promotes the reaction [Ethacrynic Acid results in increased apoptotic process]], in K562 Cells (PMID 23082001)
- CAT protein inhibits the reaction [Arsenic Trioxide results in increased apoptotic process], in HeLa Cells (PMID 12063550)
- CGP 57380 promotes the reaction [Arsenic Trioxide results in increased apoptotic process], in Brain, Mesenchymal Stem Cells, Cell Line, Tumor (PMID 29042487)
- Chloroquine promotes the reaction [Arsenic Trioxide results in increased apoptotic process], in B-Lymphocytes, Cell Line, Tumor (PMID 30338810)
- Cisplatin promotes the reaction [Arsenic Trioxide results in increased apoptotic process], in U937 Cells (PMID 11304686)
- Cisplatin promotes the reaction [Arsenic Trioxide results in increased apoptotic process], in K562 Cells (PMID 29944906)
- Cisplatin promotes the reaction [Arsenic Trioxide results in increased apoptotic process], in Blood, Cell Line, Tumor (PMID 29944906)
- [CSF1 protein co-treated with Arsenic Trioxide] results in increased apoptotic process, in Leukocytes, Mononuclear, Cells, Cultured (PMID 16174796)
- [CSF2 protein co-treated with Arsenic Trioxide] results in increased apoptotic process, in Leukocytes, Mononuclear, Cells, Cultured (PMID 16174796)
- CSF2 protein inhibits the reaction [Arsenic Trioxide results in increased apoptotic process], in Blood Cells, Cell Line, Tumor (PMID 11480559)
- CSF3 protein promotes the reaction [Arsenic Trioxide results in increased apoptotic process], in HL-60 Cells (PMID 35590355)
- CSF3 protein promotes the reaction [Arsenic Trioxide results in increased apoptotic process], in THP-1 Cells (PMID 35590355)
- [Curcumin co-treated with Arsenic Trioxide] results in increased apoptotic process, in Bone Marrow, Macrophages, Cell Line, Tumor (PMID 36352148)
- [Curcumin co-treated with Arsenic Trioxide] results in increased apoptotic process, in PC-3 Cells (PMID 35487055)
- Curcumin promotes the reaction [Arsenic Trioxide results in increased apoptotic process], in B-Lymphocytes, Cell Line, Tumor (PMID 34675983)
- DDIT3 mutant form inhibits the reaction [[Arsenic Trioxide co-treated with TNFSF10 protein] results in increased apoptotic process], in Neuroglia, Cell Line, Tumor (PMID 18172319)
- DHX15 protein inhibits the reaction [Arsenic Trioxide results in increased apoptotic process], in Bone Marrow, Cell Line, Tumor (PMID 29163777)
- Dicumarol inhibits the reaction [Arsenic Trioxide results in increased apoptotic process], in Blood, Cell Line, Tumor (PMID 14701702)
- Dithiothreitol inhibits the reaction [Arsenic Trioxide results in increased apoptotic process], in Blood, Cell Line, Tumor (PMID 11779429)
- Dithiothreitol inhibits the reaction [Arsenic Trioxide results in increased apoptotic process], in Myeloid Cells, Cell Line, Tumor (PMID 11783079)
- Docosahexaenoic Acids inhibits the reaction [Arsenic Trioxide results in increased apoptotic process], in Cell Line (PMID 29751151)
- EGR1 protein affects the reaction [[Zidovudine co-treated with Arsenic Trioxide] results in increased apoptotic process], in Hep G2 Cells (PMID 29910624)
- Emodin promotes the reaction [Arsenic Trioxide results in increased apoptotic process], in HeLa Cells (PMID 14729614)
- Erlotinib Hydrochloride promotes the reaction [Arsenic Trioxide results in increased apoptotic process], in Brain, Cell Line, Tumor (PMID 29274334)
- Erlotinib Hydrochloride promotes the reaction [Arsenic Trioxide results in increased apoptotic process], in Pancreas, Cell Line, Tumor (PMID 30983542)
- ERN1 protein affects the reaction [Arsenic Trioxide results in increased apoptotic process], in Bone and Bones, Cell Line, Tumor (PMID 25449439)
- ERN1 protein affects the reaction [[Arsenic Trioxide results in increased susceptibility to Dasatinib] which results in increased apoptotic process], in Blood, Cell Line, Tumor (PMID 29266867)
- [ERN1 protein affects the reaction [[Arsenic Trioxide results in increased susceptibility to Dasatinib] which results in increased apoptotic process]] which affects the cleavage of CASP3 protein, in Blood, Cell Line, Tumor (PMID 29266867)
- [ERN1 protein affects the reaction [[Arsenic Trioxide results in increased susceptibility to Dasatinib] which results in increased apoptotic process]] which affects the cleavage of CASP9 protein, in Blood, Cell Line, Tumor (PMID 29266867)
- [ERN1 protein affects the reaction [[Arsenic Trioxide results in increased susceptibility to Dasatinib] which results in increased apoptotic process]] which affects the cleavage of PARP1 protein, in Blood, Cell Line, Tumor (PMID 29266867)
- ethacrynic acid butyl ester promotes the reaction [Arsenic Trioxide results in increased apoptotic process], in B-Lymphocytes, Cell Line, Tumor (PMID 23082001)
- [FASLG protein binds to FAS protein] affects the reaction [Arsenic Trioxide promotes the reaction [FAS results in increased apoptotic process]], in HeLa Cells (PMID 15382040)
- FAS protein affects the reaction [Arsenic Trioxide results in increased apoptotic process], in Neurons, Cell Line, Tumor (PMID 34953944)
- GCLC protein inhibits the reaction [Arsenic Trioxide results in increased apoptotic process], in Liver, Cell Line, Tumor (PMID 29549912)
- geranylgeraniol promotes the reaction [Arsenic Trioxide results in increased apoptotic process], in U937 Cells (PMID 11304686)
- Glutathione inhibits the reaction [Arsenic Trioxide results in increased apoptotic process], in B-Lymphocytes, Cell Line, Tumor (PMID 17203211)
- GSTP1 mutant form promotes the reaction [Arsenic Trioxide promotes the reaction [Ethacrynic Acid results in increased apoptotic process]], in K562 Cells (PMID 23082001)
- GSTP1 protein inhibits the reaction [[Arsenic Trioxide co-treated with Ethacrynic Acid] results in increased apoptotic process], in B-Lymphocytes, Cell Line, Tumor (PMID 23082001)
- HK2 protein inhibits the reaction [Arsenic Trioxide results in increased apoptotic process], in Stomach, Cell Line, Tumor (PMID 26598702)
- HSF1 protein inhibits the reaction [Arsenic Trioxide results in increased apoptotic process], in HeLa Cells (PMID 22496356)
- Hydrogen Peroxide inhibits the reaction [Arsenic Trioxide results in increased apoptotic process], in Maxilla, Blood, Cell Line, Tumor (PMID 15142122)
- ID1 protein inhibits the reaction [Arsenic Trioxide results in increased apoptotic process], in Tongue, Cell Line, Tumor (PMID 31079498)
- idelalisib promotes the reaction [Arsenic Trioxide results in increased apoptotic process], in MCF-7 Cells (PMID 31539632)
- IFNA protein promotes the reaction [Arsenic Trioxide results in increased apoptotic process], in T-Lymphocytes, Cell Line, Transformed (PMID 9864171)
- IFNA protein promotes the reaction [Arsenic Trioxide results in increased apoptotic process], in T-Lymphocytes, Cell Line (PMID 9864171)
- indole-5-carboxamide promotes the reaction [Arsenic Trioxide results in increased apoptotic process], in Bone Marrow, Cell Line, Tumor (PMID 16818652)
- Indomethacin inhibits the reaction [Arsenic Trioxide results in increased apoptotic process], in Lung, Cell Line, Tumor (PMID 24312908)
- JUN protein affects the reaction [Arsenic Trioxide results in increased apoptotic process], in U937 Cells (PMID 11304686)
- Lipopolysaccharides inhibits the reaction [4-amino-1,8-naphthalimide promotes the reaction [Arsenic Trioxide results in increased apoptotic process]], in Hep G2 Cells (PMID 25972196)
- Lipopolysaccharides inhibits the reaction [Arsenic Trioxide results in increased apoptotic process], in Hep G2 Cells (PMID 25972196)
- MAP2K1 protein inhibits the reaction [Arsenic Trioxide results in increased apoptotic process], in U937 Cells (PMID 11304686)
- MAP2K4 protein affects the reaction [Arsenic Trioxide results in increased apoptotic process], in K562 Cells (PMID 11304686)
- MAPK14 mutant form promotes the reaction [Arsenic Trioxide results in increased apoptotic process], in Bone Marrow, Cell Line, Tumor (PMID 16818652)
- MAPK8 affects the reaction [Arsenic Trioxide promotes the reaction [Sulindac results in increased apoptotic process]], in Lung, Cell Line, Tumor (PMID 18281123)
- MAPK8 affects the reaction [Sulindac promotes the reaction [Arsenic Trioxide results in increased apoptotic process]], in Lung, Cell Line, Tumor (PMID 18281123)
- MAPK8 mutant form inhibits the reaction [Arsenic Trioxide results in increased apoptotic process], in Epithelium, Cell Line, Tumor (PMID 20799280)
- MAPK8 protein affects the reaction [[Arsenic Trioxide results in increased susceptibility to Dasatinib] which results in increased apoptotic process], in Blood, Cell Line, Tumor (PMID 29266867)
- [MAPK8 protein affects the reaction [[Arsenic Trioxide results in increased susceptibility to Dasatinib] which results in increased apoptotic process]] which affects the cleavage of CASP3 protein, in Blood, Cell Line, Tumor (PMID 29266867)
- [MAPK8 protein affects the reaction [[Arsenic Trioxide results in increased susceptibility to Dasatinib] which results in increased apoptotic process]] which affects the cleavage of CASP9 protein, in Blood, Cell Line, Tumor (PMID 29266867)
- [MAPK8 protein affects the reaction [[Arsenic Trioxide results in increased susceptibility to Dasatinib] which results in increased apoptotic process]] which affects the cleavage of PARP1 protein, in Blood, Cell Line, Tumor (PMID 29266867)
- [MAPK8 protein affects the reaction [[Arsenic Trioxide results in increased susceptibility to Dasatinib] which results in increased apoptotic process]] which affects the expression of BBC3 protein, in Blood, Cell Line, Tumor (PMID 29266867)
- MAPK9 mutant form inhibits the reaction [Arsenic Trioxide results in increased apoptotic process], in Epithelium, Cell Line, Tumor (PMID 20799280)
- MARVELD1 protein inhibits the reaction [Arsenic Trioxide results in increased apoptotic process], in Hep G2 Cells (PMID 31205918)
- MCL1 mutant form promotes the reaction [Arsenic Trioxide promotes the reaction [Ethacrynic Acid results in increased apoptotic process]], in K562 Cells (PMID 23082001)
- MCL1 protein inhibits the reaction [Arsenic Trioxide promotes the reaction [Ethacrynic Acid results in increased apoptotic process]], in HL-60 Cells (PMID 23082001)
- Mercuric Chloride inhibits the reaction [Arsenic Trioxide results in increased apoptotic process], in K562 Cells (PMID 25953102)
- Mercuric Chloride inhibits the reaction [Azacitidine promotes the reaction [Arsenic Trioxide results in increased apoptotic process]], in K562 Cells (PMID 25953102)
- [monomethylarsonous acid co-treated with dimethylarsinous acid co-treated with Arsenic Trioxide] results in increased apoptotic process, in Blood, Cell Line, Tumor (PMID 29774349)
- NFKBIA protein affects the reaction [Arsenic Trioxide results in increased apoptotic process], in HeLa Cells (PMID 14729614)
- NFKBIA protein affects the reaction [Emodin promotes the reaction [Arsenic Trioxide results in increased apoptotic process]], in HeLa Cells (PMID 14729614)
- Novobiocin promotes the reaction [Arsenic Trioxide results in increased apoptotic process], in A549 Cells (PMID 29274627)
- nutlin 3 promotes the reaction [Arsenic Trioxide results in increased apoptotic process], in Hep G2 Cells (PMID 24884809)
- nutlin 3 promotes the reaction [Arsenic Trioxide results in increased apoptotic process], in Hepatocytes, Cell Line, Tumor (PMID 24884809)
- nutlin 3 promotes the reaction [Arsenic Trioxide results in increased apoptotic process], in K562 Cells (PMID 29944906)
- nutlin 3 promotes the reaction [Arsenic Trioxide results in increased apoptotic process], in Blood, Cell Line, Tumor (PMID 29944906)
- NVP-BKM120 promotes the reaction [Arsenic Trioxide results in increased apoptotic process], in Bone Marrow, Cell Line, Tumor (PMID 30316766)
- NVP-BKM120 promotes the reaction [Arsenic Trioxide results in increased apoptotic process], in MCF-7 Cells (PMID 31539632)
- [paricalcitol co-treated with Arsenic Trioxide] results in increased apoptotic process, in HL-60 Cells (PMID 15781666)
- [paricalcitol co-treated with Arsenic Trioxide] results in increased apoptotic process, in Bone Marrow, Myeloid Cells, Cell Line, Tumor (PMID 15781666)
- PARP1 mutant form inhibits the reaction [[Arsenic Trioxide co-treated with phytosphingosine] results in increased apoptotic process], in U937 Cells (PMID 17237268)
- PARP1 mutant form promotes the reaction [SB 203580 inhibits the reaction [[Arsenic Trioxide co-treated with phytosphingosine] results in increased apoptotic process]], in U937 Cells (PMID 17237268)
- PIP4K2C protein promotes the reaction [Arsenic Trioxide results in increased apoptotic process], in HeLa Cells (PMID 22496355)
- [PML mutant form results in increased susceptibility to Arsenic Trioxide] which results in increased apoptotic process, in Liver, Cell Line, Tumor (PMID 26118777)
- PML protein promotes the reaction [Arsenic Trioxide results in increased apoptotic process], in CHO Cells (PMID 15093545)
- Poly I-C promotes the reaction [Arsenic Trioxide results in increased apoptotic process], in Hepatocytes, Cell Line, Tumor (PMID 21418039)
- prolinedithiocarbamate promotes the reaction [Arsenic Trioxide results in increased apoptotic process], in Hep G2 Cells (PMID 25972196)
- prolinedithiocarbamate promotes the reaction [Arsenic Trioxide results in increased apoptotic process], in A549 Cells (PMID 29274627)
- [PTPRC protein alternative form affects the susceptibility to Arsenic Trioxide] which affects apoptotic process, in T-Lymphocytes, Cell Line, Tumor (PMID 25410152)
- pyrazolanthrone inhibits the reaction [[Arsenic Trioxide co-treated with Buthionine Sulfoximine] results in increased apoptotic process], in U937 Cells (PMID 17145888)
- pyrazolanthrone inhibits the reaction [Arsenic Trioxide promotes the reaction [Ethacrynic Acid results in increased apoptotic process]], in HL-60 Cells (PMID 23082001)
- pyrazolanthrone inhibits the reaction [Arsenic Trioxide promotes the reaction [Sulindac results in increased apoptotic process]], in Lung, Cell Line, Tumor (PMID 18636201)
- pyrazolanthrone inhibits the reaction [Arsenic Trioxide results in increased apoptotic process], in THP-1 Cells (PMID 30472098)
- pyrazolanthrone inhibits the reaction [Sulindac promotes the reaction [Arsenic Trioxide results in increased apoptotic process]], in Lung, Cell Line, Tumor (PMID 18636201)
- RELA protein inhibits the reaction [Arsenic Trioxide results in increased apoptotic process], in U937 Cells (PMID 16174796)
- Resveratrol promotes the reaction [Arsenic Trioxide results in increased apoptotic process], in Lung, Cell Line, Tumor (PMID 26772155)
- Ro 31-8220 inhibits the reaction [Arsenic Trioxide results in increased apoptotic process], in Neurons, Cell Line, Tumor (PMID 16569477)
- RORB protein affects the reaction [Arsenic Trioxide results in increased apoptotic process], in Neurons, Cell Line, Tumor (PMID 38797699)
- rottlerin inhibits the reaction [[Arsenic Trioxide co-treated with Bortezomib] results in increased apoptotic process], in Myeloid Progenitor Cells, Cell Line, Tumor (PMID 17495969)
- ruxolitinib promotes the reaction [Arsenic Trioxide results in increased apoptotic process], in U937 Cells (PMID 30012499)
- SB 203580 inhibits the reaction [[Arsenic Trioxide co-treated with phytosphingosine] results in increased apoptotic process], in U937 Cells (PMID 17237268)
- SB 203580 inhibits the reaction [Arsenic Trioxide promotes the reaction [Sulindac results in increased apoptotic process]], in Lung, Cell Line, Tumor (PMID 18636201)
- SB 203580 inhibits the reaction [Arsenic Trioxide results in increased apoptotic process], in K562 Cells (PMID 12296996)
- SB 203580 inhibits the reaction [Arsenic Trioxide results in increased apoptotic process], in U937 Cells (PMID 11304686)
- SB 203580 inhibits the reaction [Arsenic Trioxide results in increased apoptotic process], in Prostate, Cell Line, Tumor (PMID 23926672)
- SB 203580 inhibits the reaction [Sulindac promotes the reaction [Arsenic Trioxide results in increased apoptotic process]], in Lung, Cell Line, Tumor (PMID 18636201)
- SB 203580 promotes the reaction [Arsenic Trioxide results in increased apoptotic process], in Bone Marrow, Myeloid Cells, Cell Line, Tumor (PMID 12239215)
- SB 203580 promotes the reaction [Arsenic Trioxide results in increased apoptotic process], in Bone Marrow, Cell Line, Tumor (PMID 16818652)
- SB 203580 promotes the reaction [PARP1 mutant form inhibits the reaction [[Arsenic Trioxide co-treated with phytosphingosine] results in increased apoptotic process]], in U937 Cells (PMID 17237268)
- SCIO-469 promotes the reaction [Arsenic Trioxide results in increased apoptotic process], in Bone Marrow, Cell Line, Tumor (PMID 16818652)
- sepantronium promotes the reaction [Arsenic Trioxide results in increased apoptotic process], in K562 Cells (PMID 32305283)
- [Sirolimus co-treated with Arsenic Trioxide] results in increased apoptotic process, in HL-60 Cells (PMID 25758096)
- [Sirolimus co-treated with Arsenic Trioxide] results in increased apoptotic process, in U937 Cells (PMID 25758096)
- SLC25A28 protein affects the reaction [Arsenic Trioxide results in increased apoptotic process], in Neuroglia, Cell Line, Tumor (PMID 25256833)
- Sodium Selenite inhibits the reaction [Arsenic Trioxide results in increased apoptotic process], in Bone Marrow, Cell Line, Tumor (PMID 10477740)
- [Sulindac co-treated with Arsenic Trioxide] results in increased apoptotic process, in Lung, Cell Line, Tumor (PMID 18281123)
- Sulindac promotes the reaction [Arsenic Trioxide results in increased apoptotic process], in Lung, Cell Line, Tumor (PMID 18281123, 18636201)
- Sulindac promotes the reaction [Arsenic Trioxide results in increased apoptotic process], in HCT116 Cells (PMID 18575716)
- [temsirolimus co-treated with Arsenic Trioxide] results in increased apoptotic process, in Breast, Cell Line, Tumor (PMID 24392034)
- [Tetradecanoylphorbol Acetate co-treated with Arsenic Trioxide] results in increased apoptotic process, in U937 Cells (PMID 16174796)
- Tetradecanoylphorbol Acetate inhibits the reaction [Arsenic Trioxide results in increased apoptotic process], in U937 Cells (PMID 11304686, 14610070)
- Tetradecanoylphorbol Acetate promotes the reaction [Arsenic Trioxide results in increased apoptotic process], in U937 Cells (PMID 14610070)
- Tetradecanoylphorbol Acetate promotes the reaction [Arsenic Trioxide results in increased apoptotic process], in HL-60 Cells (PMID 14610070)
- TNF protein inhibits the reaction [Arsenic Trioxide results in increased apoptotic process], in A549 Cells (PMID 29274627)
- TNFRSF10B mutant form inhibits the reaction [[Arsenic Trioxide co-treated with TNFSF10 protein] results in increased apoptotic process], in Neuroglia, Cell Line, Tumor (PMID 18172319)
- TP53 mutant form inhibits the reaction [Arsenic Trioxide results in increased apoptotic process], in Stomach, Cell Line, Tumor (PMID 11146441)
- Tretinoin promotes the reaction [Arsenic Trioxide results in increased apoptotic process], in HL-60 Cells (PMID 11775865)
- Tretinoin promotes the reaction [Arsenic Trioxide results in increased apoptotic process], in Mammary Glands, Human, Cell Line, Tumor (PMID 16237756)
- Tretinoin promotes the reaction [Arsenic Trioxide results in increased apoptotic process], in Lung, Cell Line, Tumor (PMID 16237756)
- Tretinoin promotes the reaction [Arsenic Trioxide results in increased apoptotic process], in Hep G2 Cells (PMID 16237756)
- Tretinoin promotes the reaction [Arsenic Trioxide results in increased apoptotic process], in Leukocytes, Cell Line, Tumor (PMID 16572199)
- TRIM44 protein inhibits the reaction [Arsenic Trioxide results in increased apoptotic process], in Blood, Cell Line, Tumor (PMID 39152142)
- [TRIM44 protein results in decreased susceptibility to Arsenic Trioxide] which results in decreased apoptotic process, in Blood, Cell Line, Tumor (PMID 39152142)
- U 0126 inhibits the reaction [bryostatin 1 promotes the reaction [Arsenic Trioxide results in increased apoptotic process]], in U937 Cells (PMID 14610070)
- U 0126 inhibits the reaction [PML protein promotes the reaction [Arsenic Trioxide results in increased apoptotic process]], in CHO Cells (PMID 15093545)
- U 0126 inhibits the reaction [Tetradecanoylphorbol Acetate promotes the reaction [Arsenic Trioxide results in increased apoptotic process]], in U937 Cells (PMID 14610070)
- Valproic Acid promotes the reaction [Arsenic Trioxide results in increased apoptotic process], in Blood, Cell Line, Tumor (PMID 25130820)
- Vitamin K 2 promotes the reaction [Arsenic Trioxide results in increased apoptotic process], in U937 Cells (PMID 11304686)
- Vitamin K 2 promotes the reaction [Arsenic Trioxide results in increased apoptotic process], in HL-60 Cells (PMID 24273890)
- VS-5584 promotes the reaction [Arsenic Trioxide results in increased apoptotic process], in Blood, Cell Line, Tumor (PMID 29574283)
- [Zidovudine co-treated with Arsenic Trioxide] results in increased apoptotic process, in Hep G2 Cells (PMID 29910624)
- Arsenic Trioxide results in decreased ATP hydrolysis activity, in A549 Cells (PMID 29274627)
- Arsenic Trioxide affects ATP metabolic process, in Bone and Bones, Cell Line, Tumor (PMID 38160894)
- [Arsenic Trioxide affects ATP metabolic process] which results in decreased abundance of Adenosine Triphosphate, in Bone and Bones, Cell Line, Tumor (PMID 38160894)
- Arsenic Trioxide promotes the reaction [[Ascorbic Acid affects ATP metabolic process] which results in decreased abundance of Adenosine Triphosphate], in Bone and Bones, Cell Line, Tumor (PMID 38160894)
- [Arsenic Trioxide results in increased susceptibility to Ascorbic Acid] which affects ATP metabolic process, in Bone and Bones, Cell Line, Tumor (PMID 38160894)
- [[Arsenic Trioxide results in increased susceptibility to Ascorbic Acid] which affects ATP metabolic process] which results in decreased abundance of Adenosine Triphosphate, in Bone and Bones, Cell Line, Tumor (PMID 38160894)
- Ascorbic Acid promotes the reaction [[Arsenic Trioxide affects ATP metabolic process] which results in decreased abundance of Adenosine Triphosphate], in Bone and Bones, Cell Line, Tumor (PMID 38160894)
- [Ascorbic Acid results in increased susceptibility to Arsenic Trioxide] which affects ATP metabolic process, in Bone and Bones, Cell Line, Tumor (PMID 38160894)
- [[Ascorbic Acid results in increased susceptibility to Arsenic Trioxide] which affects ATP metabolic process] which results in decreased abundance of Adenosine Triphosphate, in Bone and Bones, Cell Line, Tumor (PMID 38160894)
- 3-methyladenine inhibits the reaction [Arsenic Trioxide results in increased autophagosome organization], in Blood, Cell Line, Tumor (PMID 25110043)
- Arsenic Trioxide results in increased autophagosome organization, in Blood, Cell Line, Tumor (PMID 25110043)
- Arsenic Trioxide results in increased autophagosome organization, in Lung, Cell Line, Tumor (PMID 30237564)
- 3-methyladenine inhibits the reaction [Arsenic Trioxide results in increased autophagy], in T-Lymphocytes, Cell Line, Tumor (PMID 16882451)
- Arsenic Trioxide results in increased autophagy, in T-Lymphocytes, Cell Line, Tumor (PMID 16882451)
- Arsenic Trioxide results in increased autophagy, in Neuroglia, Cell Line, Tumor (PMID 15592527)
- Arsenic Trioxide results in increased autophagy, in Bone Marrow, Myeloid Cells, Cell Line, Tumor (PMID 20574048)
- Arsenic Trioxide results in increased autophagy, in HL-60 Cells (PMID 21971985, 29743969)
- Arsenic Trioxide results in increased autophagy, in Bone and Bones, Cell Line, Tumor (PMID 25449439)
- Arsenic Trioxide results in increased autophagy, in Fibroblasts, Cell Line, Tumor (PMID 25449439)
- Arsenic Trioxide results in increased autophagy, in Blood, Cell Line, Tumor (PMID 29743969)
- Arsenic Trioxide results in increased autophagy, in B-Lymphocytes, Cell Line, Tumor (PMID 30338810)
- Arsenic Trioxide results in increased autophagy, in THP-1 Cells (PMID 33462182)
- Arsenic Trioxide results in increased autophagy, in Monocytes (PMID 33462182)
- bafilomycin A inhibits the reaction [Arsenic Trioxide results in increased autophagy], in Bone Marrow, Myeloid Cells, Cell Line, Tumor (PMID 20574048)
- BECN1 protein affects the reaction [Arsenic Trioxide results in increased autophagy], in HL-60 Cells (PMID 29743969)
- BECN1 protein affects the reaction [Arsenic Trioxide results in increased autophagy], in Blood, Cell Line, Tumor (PMID 29743969)
- benzyloxycarbonylleucyl-leucyl-leucine aldehyde promotes the reaction [Arsenic Trioxide results in increased autophagy], in Fibroblasts, Cell Line, Tumor (PMID 25449439)
- BNIP3 mutant form inhibits the reaction [Arsenic Trioxide results in increased autophagy], in Neuroglia, Cell Line, Tumor (PMID 15592527)
- BNIP3 protein promotes the reaction [Arsenic Trioxide results in increased autophagy], in Neuroglia, Cell Line, Tumor (PMID 15592527)
- Chloroquine promotes the reaction [Arsenic Trioxide results in increased autophagy], in B-Lymphocytes, Cell Line, Tumor (PMID 30338810)
- ERN1 protein affects the reaction [Arsenic Trioxide results in increased autophagy], in Bone and Bones, Cell Line, Tumor (PMID 25449439)
- SOD1 protein inhibits the reaction [Arsenic Trioxide results in increased autophagy], in Cell Line, Tumor (PMID 21971985)
- [Tretinoin co-treated with Arsenic Trioxide] results in increased calcium-dependent cysteine-type endopeptidase activity, in Blood, Cell Line, Tumor (PMID 37446117)
- Arsenic Trioxide affects calcium ion homeostasis, in Cell Line (PMID 29751151)
- Docosahexaenoic Acids inhibits the reaction [Arsenic Trioxide affects calcium ion homeostasis], in Cell Line (PMID 29751151)
- Arsenic Trioxide results in decreased calcium ion import across plasma membrane, in Lens, Crystalline, Epithelium, Cell Line (PMID 17963750)
- Arsenic Trioxide results in increased cell adhesion, in Brain, Cell Line, Tumor (PMID 27039805)
- Arsenic Trioxide results in decreased cell-cell adhesion, in Neurons, Cell Line, Tumor (PMID 38797699)
- ICG 001 affects the reaction [RORB protein affects the reaction [Arsenic Trioxide results in decreased cell-cell adhesion]], in Neurons, Cell Line, Tumor (PMID 38797699)
- RORB protein affects the reaction [Arsenic Trioxide results in decreased cell-cell adhesion], in Neurons, Cell Line, Tumor (PMID 38797699)
- [Arsenic Trioxide co-treated with Gemcitabine] results in decreased cell chemotaxis, in Pancreas, Cell Line, Tumor (PMID 36400307)
- Arsenic Trioxide promotes the reaction [Ascorbic Acid results in decreased cell chemotaxis], in Bone and Bones, Cell Line, Tumor (PMID 38160894)
- Arsenic Trioxide results in decreased cell chemotaxis, in Liver, Cell Line, Tumor (PMID 33634982)
- Arsenic Trioxide results in decreased cell chemotaxis, in Bone and Bones, Cell Line, Tumor (PMID 38160894)
